# MICAL1
Organism: Homo sapiens
Identifier: Q8TDZ2
Protein name: [F-actin]-monooxygenase MICAL1

Regulation collected from pathway and interaction resources:
ABL1 (Tyrosine-protein kinase ABL1) activates MICAL1 [SIGNOR; PMID 28689759]
PTK2 (Focal adhesion kinase 1) acts on MICAL1 [HPRD, PhosphoPoint; PMID 10808124]
AR (Androgen receptor) regulates transcription of MICAL1 [HTRIdb; PMID 20610535]
Binding partners, no direction known: RAB1B [HPRD, SPIKE; PMID 15796781]

Intercellular roles and location: intracellular, transmembrane